Organism: Mus musculus

Receptors in cell-cell communication lists:
Cd4 (T-cell surface glycoprotein CD4): listed by OmniPath ligrecextra; stimulation; PMID 21900604, 1574119, 22431638

Ligand: O78196